Complex: Ubiquitin E3 ligase (ASB2, TCEB1, TCEB2, CUL5, RNF7)
Species: Homo sapiens
Database: CORUM
Description: Ubiquitin E3 ligases covalently attach ubiquitin to a lysine residue on a target protein. Polyubiquitination marks proteins for degradation by the proteasome. The presence of Elongin BC was predicted by the authors but has not been shown experimentally.
Synonyms: Asb2-Elongin BC-Cul5-Rbx2 complex
Functions: protein binding; ubiquitin-dependent protein catabolic process; protein ubiquitination
Purification: cosedimentation in solution
Reference: PMID 16325183

Subunits (5):
- ELOC (elongin C): Elongin-C
- RNF7 (ring finger protein 7): RING-box protein 2
- CUL5 (cullin 5): Cullin-5
- ELOB (elongin B): Elongin-B
- ASB2 (ankyrin repeat and SOCS box containing 2): Ankyrin repeat and SOCS box protein 2
